Variant: NR3C1 mutation
KEGG variant 2908v1, Homo sapiens
Type: Loss of function
Gene: NR3C1  glucocorticoid receptor isoform alpha

Variations:
  mutations; OmimVar: 138040

Networks:
  CRH-ACTH-cortisol signaling (nt06310)

Diseases:
  Glucocorticoid resistance syndrome (H01702)

References:
  Nicolaides N et al. Recent advances in the molecular mechanisms causing primary generalized glucocorticoid resistance. Hormones (Athens) 15:23-34 (2016) doi:10.14310/horm.2002.1660
  Vitellius G et al. Pathophysiology of Glucocorticoid Signaling. Ann Endocrinol (Paris) 79:98-106 (2018) doi:10.1016/j.ando.2018.03.001
  Kino T. Single Nucleotide Variations of the Human GR Gene Manifested as Pathologic Mutations or Polymorphisms. Endocrinology 159:2506-2519 (2018) doi:10.1210/en.2017-03254
